DEFB104B (Homo sapiens): relations recorded in Comparative Toxicogenomics Database
Gene-to-gene relations here were derived automatically, often by joining two papers through a shared chemical. They need not mean that one gene acts on the other.

DEFB104B has its expression controlled by INS [PMID 28628672].
DEFB104B is affected by 3-isobutyl-1-methyl-7H-xanthine [PMID 28628672]; benzo[a]pyrene [PMID 27901495]; bisphenol F [PMID 28628672]; dexamethasone [PMID 28628672]; indometacin [PMID 28628672]; propanal [PMID 26079696].